One subsystem of Recon3D, a genome-scale metabolic model of Homo sapiens, version 3.01: 28 reactions and 36 genes.

- ATP + L-Fucose -> H+ + ADP + L-Fucose 1-Phosphate in the cytosol. Fucokinase (EC 2.7.1.52), encoded by FCSK. kh 1/6/03 NCD
- H+ + GTP + L-Fucose 1-Phosphate <-> Diphosphate + Guanosine-5'-Diphosphate-L-Fucose in the cytosol. Fucose-1-Phosphate Guanylyltransferase (EC 2.7.7.30), encoded by FPGT or TNNI3K.
- ATP + D-Mannose -> H+ + ADP + D-Mannose 6-Phosphate in the cytosol. Hexokinase (D-Mannose:ATP) (EC 2.7.1.7), encoded by HK1 or GCK or HK1 or GCK or HK1 or HK2 or HK1 or HK1 or HK3 or HKDC1 or GCK. PMID 4557975. D-Glucose, D-mannose, D-fructose, sorbitol and D-glucosamine can act as acceptors; ITP and dATP can act as donors. The liver isoenzyme has sometimes been called glucokinase. also active in ecoli PMID: 4557975
- D-Mannose 6-Phosphate <-> D-Fructose 6-Phosphate in the cytosol. Mannose-6-Phosphate Isomerase (EC 5.3.1.8), encoded by MPI.
- ATP + D-Fructose 6-Phosphate -> H+ + ADP + Beta-D-Fructofuranose 2,6-Bisphosphate in the cytosol. 6-Phosphofructo-2-Kinase (EC 2.7.1.105), encoded by PFKFB4 or PFKFB1 or PFKFB3 or PFKFB2.
- H2O + Beta-D-Fructofuranose 2,6-Bisphosphate -> Orthophosphate + D-Fructose 6-Phosphate in the cytosol. Fructose-2, 6-Bisphosphate 2-Phosphatase (EC 3.1.3.46), encoded by FBP1 or PFKFB4 or PFKFB1 or PFKFB3 or PFKFB2 or FBP2.
- Uridine-5'-TrIphosphate + D-Fructose 6-Phosphate -> H+ + Uridine Diphosphate + D-Fructose 1,6-Bisphosphate in the cytosol. UTP:D-Fructose-6-Phosphate 1-Phosphotransferase (EC 2.7.1.11), encoded by PFKL. PMID 11945275, 4276999.
- D-Mannose 1-Phosphate <-> D-Mannose 6-Phosphate in the cytosol. Phosphomannomutase (EC 5.4.2.8), encoded by PMM1 or PGM2 or PMM2.
- H+ + GTP + D-Mannose 1-Phosphate -> Diphosphate + Guanosine-Diphosphate-Alpha-D-Mannose in the cytosol. GTP:Alpha-D-Mannose-1-Phosphate Guanylyltransferase (EC 2.7.7.13), encoded by GMPPA or GMPPB. PMID 10025667, 8549746, 9451026.
- Guanosine-Diphosphate-Alpha-D-Mannose -> H2O + Guanosine-5'-Diphosphate-4-Dehydro-6-Deoxy-Alpha-D-Mannose in the cytosol. GDP-D-Mannose Dehydratase (EC 4.2.1.47), encoded by GMDS.
- H+ + NADPH + Guanosine-5'-Diphosphate-4-Dehydro-6-Deoxy-Alpha-D-Mannose -> NADP+ + Guanosine-5'-Diphosphate-L-Fucose in the cytosol. GDP-L-Fucose Synthase (EC 1.1.1.271), encoded by GFUS. Both human and Escherichia coli enzymes can use NADH in place of  NADPH to a slight extent. IT
- D-Mannose + Iinosine-5'-Triphosphate -> H+ + Inosine-5'-Diphosphate + D-Mannose 6-Phosphate in the cytosol. Hexokinase (EC 2.7.1.1), encoded by HK1 or HK2 or HK3. PMID 16906315, 7061426, 7150652, 8717435.
- D-Mannose + Deoxyadenosine Triphosphate -> H+ + D-Mannose 6-Phosphate + Deoxyadenosine Diphosphate in the cytosol. Hexokinase (EC 2.7.1.1), encoded by HK1 or HK2 or HK3. PMID 16906315, 7061426, 7150652, 8717435.
- ATP + 1-Deoxy-1-(N6-Lysino)-D-Fructose <-> H+ + ADP + Fructoselysine 3-Phosphate in the cytosol. RE0864 (EC 3.1.2.2), no gene assigned. PMID 11016445.
- ATP + Fructoseglycine <-> H+ + ADP + Fructoseglycine Ketone 3-Phosphate in the cytosol. RE0875 (EC 3.1.2.2), no gene assigned. PMID 11016445.
- ATP + D-Mannose 1-Phosphate <-> H+ + ADP + D-Mannose 1,6-Bisphosphate in the cytosol. RE1508 (EC 3.1.6.2), no gene assigned. PMID 10085245.
- H+ + GDP + D-Mannose 1-Phosphate -> Orthophosphate + Guanosine-Diphosphate-Alpha-D-Mannose in the cytosol. Mannose-1-Phosphate Guanylyltransferase (GDP) (EC 2.7.7.22), encoded by GMPPA or GMPPA or GMPPB or GMPPB.
- ATP + D-Fructose -> H+ + ADP + D-Fructose 1-Phosphate in the cytosol. Ketohexokinase (EC 2.7.1.3), encoded by KHK or KHK.
- D-Fructose 1-Phosphate <-> Dihydroxyacetone Phosphate + D-Glyceraldehyde in the cytosol. D-Fructose 1-Phosphate D-Glyceraldehyde-3-Phosphate-Lyase (EC 4.1.2.13), encoded by ALDOA or ALDOA or ALDOA or ALDOB or ALDOC.
- ATP + D-Glyceraldehyde -> H+ + ADP + Glyceraldehyde 3-Phosphate in the cytosol. Triokinase (EC 2.7.1.28), no gene assigned.
- NAD+ + D-Sorbitol -> H+ + NADH + D-Fructose in the cytosol. D-Sorbitol Dehydrogenase (D-Fructose Producing) (EC 1.1.1.14), encoded by SORD. PMID 14965227.
- Iinosine-5'-Triphosphate + D-Fructose -> H+ + Inosine-5'-Diphosphate + D-Fructose 6-Phosphate in the cytosol. Hexokinase (EC 2.7.1.1), encoded by HK1 or HK2 or HK3. PMID 16906315, 7061426, 7150652, 8717435.
- Deoxyadenosine Triphosphate + D-Fructose -> H+ + Deoxyadenosine Diphosphate + D-Fructose 6-Phosphate in the cytosol. Hexokinase (EC 2.7.1.1), encoded by HK1 or HK2 or HK3. PMID 16906315, 7061426, 7150652, 8717435.
- ATP + D-Fructose -> H+ + ADP + D-Fructose 6-Phosphate in the cytosol. Hexokinase (D-Fructose:ATP) (EC 2.7.1.1), encoded by GCK or GCK or HK1 or HK1 or HK3 or HK1 or HK2 or GCK or HK1 or HKDC1 or HK1. D-Glucose, D-mannose, D-fructose, sorbitol and D-glucosamine can act as acceptors; ITP and dATP can act as donors. The liver isoenzyme has sometimes been called glucokinase. Same as 2.7.1.4
- ATP + D-Fructose -> H+ + ADP + Fructose-3-Phosphate in the cytosol. HMR_4318 (EC 2.7.1.-), encoded by FAM20B or FN3KRP or NOL9 or FN3K or FGGY.
- H+ + NADPH + D-Glucose -> NADP+ + D-Sorbitol in the cytosol. D-Sorbitol Reductase (EC 1.1.1.21), encoded by AKR7A2 or AKR1A1 or AKR1B1 or AKR1A1. PMID 12071861, 9823300.
- NAD+ + D-Sorbitol <-> H+ + NADH + D-Glucose in the cytosol. Aldehyde Reductase (EC 1.1.1.21), no gene assigned. PMID 9537432. IT - fixed proton
- ATP + D-Sorbitol <-> H+ + ADP + Sorbitol 3-Phosphate in the cytosol. RE2782 (EC 2.3.1.65), no gene assigned. PMID 2211634.

Genes: FPGT, TNNI3K, FBP1, PFKFB4, PFKFB1, PFKFB3, PFKFB2, FBP2, FCSK, GFUS, HK1, GCK, HK2, HK3, HKDC1, KHK, SORD, AKR7A2, AKR1A1, AKR1B1, PFKL, GMPPA, GMPPB, ALDOA, ALDOB, ALDOC, GMDS, MPI, PMM1, PGM2, PMM2, FAM20B, FN3KRP, NOL9, FN3K, FGGY

Subsystem: Fructose and mannose metabolism